Hydroxocobalamin hydrochloride (JAN)
KEGG drug D04929

Properties:
* Formula: C62H89CoN13O15P. HCl
* Exact mass: 1381.5437
* Mol weight: 1382.8161

Efficacy:
* Anti-anemic, Hematopoietic, Supplement (vitamin B12)

Classification:
* Anatomical Therapeutic Chemical (ATC) classification > B BLOOD AND BLOOD FORMING ORGANS > B03 ANTIANEMIC PREPARATIONS > B03B VITAMIN B12 AND FOLIC ACID > B03BA Vitamin B12 (cyanocobalamin and analogues) > B03BA03 Hydroxocobalamin
* Anatomical Therapeutic Chemical (ATC) classification > V VARIOUS > V03 ALL OTHER THERAPEUTIC PRODUCTS > V03A ALL OTHER THERAPEUTIC PRODUCTS > V03AB Antidotes > V03AB33 Hydroxocobalamin
* Risk category of Japanese OTC drugs > Third-class OTC drugs > Inorganic and organic chemicals > Cyanocobalamin

Comment:
* ATC code: B03BA03 V03AB33
* Chemical structure group: DG00175
* Product (DG00175): D01027<US> D02707<JP/US>

Cross-references:
* CAS: 59461-30-2
* PubChem: 47206681
